RHEA:72971: 5-oxo-L-proline(out) + 2 Na(+)(out) = 5-oxo-L-proline(in) + 2 Na(+)(in)

Participants:
- 5-oxo-L-proline [5-oxo-L-prolinate] (outside): CHEBI:58402; formula C5H6NO3, charge -1; SMILES O=C1CC[C@@H](C(=O)[O-])N1
- 2 x Na(+) [sodium(1+)] (outside): CHEBI:29101; formula Na, charge 1; SMILES [Na+]
- 5-oxo-L-proline [5-oxo-L-prolinate] (inside): CHEBI:58402; formula C5H6NO3, charge -1; SMILES O=C1CC[C@@H](C(=O)[O-])N1
- 2 x Na(+) [sodium(1+)] (inside): CHEBI:29101; formula Na, charge 1; SMILES [Na+]
Reaction SMILES (left to right): O=C1CC[C@@H](C(=O)[O-])N1.[Na+].[Na+]>>O=C1CC[C@@H](C(=O)[O-])N1.[Na+].[Na+]
Status: approved, transport across a membrane, chemically balanced.

Enzymes curated in Swiss-Prot (5 proteins, 5 organisms):
- Homo sapiens (Human): SLC5A8, Sodium-coupled monocarboxylate transporter 1 (Q8N695; experimental; PMID:20211600)
- Mus musculus (Mouse): Slc5a8, Sodium-coupled monocarboxylate transporter 1 (Q8BYF6; experimental; PMID:20211600)
- Danio rerio (Zebrafish) (Brachydanio rerio): slc5a8, Sodium-coupled monocarboxylate transporter 1 (Q3ZMH1; by similarity)
- Xenopus laevis (African clawed frog): slc5a8, Sodium-coupled monocarboxylate transporter 1 (Q7SYH5; by similarity)
- Xenopus tropicalis (Western clawed frog) (Silurana tropicalis): slc5a8, Sodium-coupled monocarboxylate transporter 1 (Q5BL81; by similarity)

Literature: PMID:20211600
